Lhfpl6 mouse PMID:31042701
Organism: Mus musculus
Type: Gene Ontology causal activity model

Activities:
1. activity of Lhfpl6 [PMID 31042701]
   is causally upstream of or within bone development [PMID 31042701]

2. activity of Lhfpl6 [PMID 31042701]
   is causally upstream of or within bone mineralization [PMID 31042701]

3. activity of Lhfpl6 [PMID 31042701]
   is causally upstream of or within osteoblast differentiation [PMID 31042701]

Gene products: Lhfpl6